# GNB1 mutation
KEGG variant 2782v1, Homo sapiens
Type: Gain of function
Gene: GNB1  guanine nucleotide-binding protein G(I)/G(S)/G(T) subunit beta-1 isoform 1

[Variations]
- mutations; OmimVar: 139380

[Networks]
- PI3K signaling (nt06530)
- Neuroactive ligand signaling (nt06544)

[Diseases]
- Autosomal dominant intellectual developmental disorder (H00773)

[References]
- Petrovski S et al. Germline De Novo Mutations in GNB1 Cause Severe Neurodevelopmental Disability, Hypotonia, and Seizures. Am J Hum Genet 98:1001-10 (2016) doi:10.1016/j.ajhg.2016.03.011
